Glutathione biosynthesis in Escherichia coli O7:K1 (strain IAI39 / ExPEC)

Class: Sulfur metabolism

Sub-pathway: glutathione from L-cysteine and L-glutamate
Step 1 of 2: Glutamate--cysteine ligase, gene gshA (ECIAI39_2878), UniProt B7NSH3, EC 6.3.2.2
  L-cysteine + L-glutamate + ATP = gamma-L-glutamyl-L-cysteine + ADP + phosphate + H(+) [RHEA:13285]
  Evidence for the pathway: by sequence model
